MNXR133047: aldehyde dehydrogenase (NAD(+))

Reaction: NADH (MNXM10) + 7-Acetoxycoumarin-4-carboxylate (MNXM166661) = 7-Acetoxycoumarin-4-carboxaldehyde (MNXM166660) + NAD(+) (MNXM8) + H2O (WATER)
Not balanced or not checked.
Compounds:
- NADH (MNXM10; chebi:57945), C21H27N7O14P2, charge -2, SMILES NC(=O)C1=CN([C@@H]2O[C@H](COP(=O)([O-])OP(=O)([O-])OC[C@H]3O[C@@H](N4C=NC5=C4N=CN=C5N)[C@H](O)[C@@H]3O)[C@@H](O)[C@H]2O)C=CC1
- 7-Acetoxycoumarin-4-carboxylate (MNXM166661; sabiorkM:20946)
- 7-Acetoxycoumarin-4-carboxaldehyde (MNXM166660; sabiorkM:20945)
- NAD(+) (MNXM8; chebi:57540), C21H26N7O14P2, charge -1, SMILES NC(=O)C1=CC=C[N+]([C@@H]2O[C@H](COP(=O)([O-])OP(=O)([O-])OC[C@H]3O[C@@H](N4C=NC5=C4N=CN=C5N)[C@H](O)[C@@H]3O)[C@@H](O)[C@H]2O)=C1
- H2O (WATER; mnx:WATER), H2O, charge 0, SMILES [H]O[H]
EC numbers: 1.2.1.3 (aldehyde dehydrogenase (NAD(+)))

The same reaction in each source database:
- SABIO-RK 6909: NAD+ + H2O + 7-Acetoxycoumarin-4-carboxaldehyde = NADH + H+ + 7-Acetoxycoumarin-4-carboxylate
